YNCL0047W (SGD:S000006633)
GO-CAM causal activity model. Organism: Saccharomyces cerevisiae S288C.

Annotated activities:
- YNCL0047W acts in translational elongation [PMID 9023104]
- YNCL0047W has triplet codon-amino acid adaptor activity [PMID 9023104]
Other statements:
- YNCL0047W (located in cytosol) [PMID 9023104]